tRNA-5-taurinomethyluridine 2-sulfurtransferase
EC 2.8.1.14
Class: Transferases > Transferring sulfur-containing groups > Sulfurtransferases
Systematic name: [protein]-S-sulfanyl-L-cysteine:tRNA (5-taurinomethyluracil34 2-O)-sulfurtransferase
Also called: MTU1 (gene name); SLM3 (gene name); MTO2 (gene name)

Reaction:
* a [protein]-S-sulfanyl-L-cysteine + 5-taurinomethyluracil34 in tRNA + ATP + reduced acceptor = a [protein]-L-cysteine + 5-taurinomethyl-2-thiouracil34 in tRNA + AMP + diphosphate + acceptor

Substrates:
* [protein]-S-sulfanyl-L-cysteine; 5-taurinomethyluracil34 in tRNA; ATP; reduced acceptor

Products:
* [protein]-L-cysteine; 5-taurinomethyl-2-thiouracil34 in tRNA; AMP; diphosphate; acceptor

Comment:
* The enzyme, found in mitochondria, catalyses formation of 5-taurinomethyl-2-thiouridine in the wobble position of mitochondrial tRNAGln, tRNALys and tRNAGlu.

Orthologs:
* tRNA-5-taurinomethyluridine 2-sulfurtransferase (TRMU, SLM3, K21027): human TRMU; budding yeast SLM3; Arabidopsis AT1G51310

History:
* EC 2.8.1.14 created 2015

References:
* Umeda N et al. Mitochondria-specific RNA-modifying enzymes responsible for the biosynthesis of the wobble base in mitochondrial tRNAs. Implications for the molecular pathogenesis of human mitochondrial diseases. J Biol Chem 280:1613-24 (2005) PMID:15509579
* Wang X et al. Deletion of the MTO2 gene related to tRNA modification causes a failure in mitochondrial RNA metabolism in the yeast Saccharomyces cerevisiae. FEBS Lett 581:4228-34 (2007) PMID:17706197
